Allantoin
Mammalia, Comparative Toxicogenomics Database, MeSH D000481

Interactions in context:
- [UOX protein results in increased metabolism of Uric Acid] which results in increased chemical synthesis of Allantoin (PMID 19081307)
